bis(guanylyl molybdopterin) cofactor sulfurylation

Organism: Escherichia coli K-12 MG1655
Source: EcoCyc 27.1

Reactions in order:
1. L-cysteine + a [bis(guanylyl molybdopterin) cofactor chaperone]-L-cysteine => L-alanine + a [bis(guanylyl molybdopterin) cofactor chaperone]-S-sulfanyl-L-cysteine (EC 2.8.1.7; RXN-21566)
   enzyme: L-cysteine:[protein cysteine] sulfurtransferase, encoded by iscS (b2530); evidence: experimental, PMID 22194618
2. bis(guanylyl molybdopterin cofactor) + a bis(guanylyl molybdopterin) cofactor chaperone => a [bis(guanylyl molybdopterin) cofactor chaperone]-bis(guanylyl molybdopterin) cofactor (RXN-21562)
   enzyme: bis-MGD cofactor chaperone, encoded by fdhD (b3895)
3. a [bis(guanylyl molybdopterin) cofactor chaperone]-bis(guanylyl molybdopterin) cofactor + a [bis(guanylyl molybdopterin) cofactor chaperone]-S-sulfanyl-L-cysteine + a reduced electron acceptor => a [bis(guanylyl molybdopterin) cofactor chaperone]-L-cysteine + sulfo-bis(guanylyl molybdopterin) cofactor + H2O + an oxidized electron acceptor (EC 2.8.1; RXN-21550)
   enzyme: bis-MGD cofactor chaperone, encoded by fdhD (b3895)
   follows step 1

Genes (2): iscS, fdhD

Identifier: PWY-8164
Synonyms: sulfo-bis(guanylyl molybdopterin) cofactor biosynthesis; bis-MGD sulfulylation
Pathway class: Molybdenum Cofactor Biosynthesis
Linked pathways: bis(guanylyl molybdopterin cofactor) -> bis(guanylyl molybdenum cofactor) biosynthesis; sulfo-bis(guanylyl molybdopterin) cofactor -> Insertion into target protein; Mo(O)2(S)-molybdopterin cofactor -> Insertion into target protein; MoO2-molybdopterin cofactor -> molybdopterin biosynthesis

Summary:
General Background

The transition element molybdenum (Mo) has been long known as an essential micronutrient across the kingdoms of plants, animals, fungi and bacteria. However, molybdate itself is catalytically inactive and, with the exception of bacterial nitrogenase, needs to be activated through complexation by a special cofactor. This molybdenum cofactor (MoCo) consists of a unique tricyclic pterin compound (molybdopterin) containing a Mo-binding and coordinating dithiolene group. MoCo binds to diverse apoproteins and confers activity to the resulting holoproteins ubiquitously involved in essential redox reactions in the global C-, N-, and S-cycles [PMID 11848841, 16307306].

The chemical nature and biosynthesis of MoCo has been investigated in detail in bacteria, e.g. [PMID 7836363, 8514783, 8514782, 1587808, 14761975].

About This Pathway

Many enzymes depend on the sulfo-form of molybdenum cofactor (MoCo). The so-called maturation of MoCo involves the addition of sulfur to the Mo center, replacing an oxo group. In eukaryotes this reaction is catalyzed by EC 2.8.1.9 (e.g. the plant ABA3) [PMID 11553608, 15561708]. However, prokaryotes do not have such an enzyme. In prokaryotes MoCo first binds to a chaperone (such as XdhC) before it is sulfurylated by EC 2.8.1.7. Many of the prokaryotic molybdoenzymes have a specific chaperone [PMID 23201473]. The chaperones interact with the desulfurase, so that MoCo is sulfurated while it is still bound to the chaperone and before the insertion into the target protein. Binding to the chaperone stabilizes the sulfurated form of MoCo. Once sulfurylated, the chaperone transfers the cofactor to its target protein [PMID 17649978].

The crystal structures of several molybdoenzymes revealed that MoCo is deeply buried inside the proteins, at the end of a funnel-shaped passage giving access only to the substrate [PMID 9242907]. The insertion step is believed to be catalyzed by the chaperones [PMID 8522945, 19519768],

An example of such a chaperone is the sulfurtransferase for molybdenum cofactor sulfuration (fdhD) of Escherichia coli, which is a specific chaperone for formate dehydrogenase H (fdhF). FdhD first binds bis(guanylyl molybdopterin cofactor) [PMID 24444607, 30444874], then acts as a sulfur transferase between the L-cysteine desulfurase IscS and formate dehydrogenase H [PMID 22194618]. IscS transfers the sulfur from L-cysteine to FdhD in form of a persulfide [PMID 25649206].

In addition to formate dehydrogenases, the DMSO reductase family includes many members for which an additional sulfur ligand of the molybdenum atom of bis-MGD has been reported at the catalytic site [PMID 18327621, 21419779, 29334455].

Review: [PMID 32239579]
